Reaction: ATP + Butirosin <-> ADP + Butirosin 3'-phosphate (SABIO-RK)
MetaNetX Reaction: MNXR130197

Enterococcus faecalis: kanamycin kinase (EC 2.7.1.95), aphA (P0A3Y5). Source: Broad spectrum aminoglycoside phosphotransferase type III from Enterococcus: overexpression, purification, and substrate specificity (PMID 8204627).
  ATP + Butirosin => Butirosin 3'-phosphate + ADP; rate law Substrate inhibition; recombinant; pH 7.5, 37 °C; Ki(Butirosin) 0.00217 ± 0.00041 M, kcat 2.02 ± 0.07 s^-1, concentration(Butirosin) 0 to 0.0025 M, kcat/Km(Butirosin) 5.87e+04 M^-1 s^-1, concentration(unknown compound) 0.035 mg/ml, Km(Butirosin) 3.43e-05 ± 3.1e-06 M, concentration(ATP) 0.001 M